# ERG5, C-22 sterol desaturase (Saccharomyces cerevisiae S288c)

Lipid-related gene in the LIPID MAPS Proteome Database (LMP007400). Gene ID 855029. UniProt P54781.

Synonyms: CYP61
EC Number: 1.14.-.-
Cofactor: Name=heme; Xref=ChEBI:CHEBI:30413; Evidence= ;
Cofactor: Name=heme; Xref=ChEBI:CHEBI:30413; Evidence={ECO:0000250};
Function: Required to form the C-22(23) double bond in the sterol side chain.
Pathway: Steroid metabolism; ergosterol biosynthesis; ergosterol from zymosterol: step 4/5.
Similarity: Belongs to the cytochrome P450 family
Similarity: Belongs to the cytochrome P450 family. {ECO:0000305}.
Subunit: Interacts with ERG28
Subunit: Interacts with ERG28. {ECO:0000269 PubMed:15995173}.
KEGG pathways: Ergocalciferol biosynthesis; Metabolic pathways; Steroid biosynthesis
BioCyc pathways: ergosterol biosynthesis; ergosterol biosynthesis I; superpathway of ergosterol biosynthesis; superpathway of ergosterol biosynthesis I
Reactome pathways: Biological oxidations; Cytochrome P450 - arranged by substrate type; Metabolism; Phase 1 - Functionalization of compounds; Vitamins
GO function: C-22 sterol desaturase activity (IDA); heme binding (IEA); iron ion binding (IEA); monooxygenase activity (IEA)
GO process: ergosterol biosynthetic process (IDA)
Domains: Cytochrome P450; Cytochrome P450, E-class, group IV; Cytochrome P450, conserved site